MAPK10 (mitogen-activated protein kinase 10)
Homo sapiens, PhosphoSitePlus kinase-substrate dataset

Notation: residue and position, then seven residues on each side, with modifiable residues in lower case

Substrates (9):
- ATN1 (atrophin 1): S739 EEyETPEsPVPPARs in Atrophin-1 (in vitro)
- OSBP2 (oxysterol binding protein 2): S762 ECSKVMHssPssPsS in Oxysterol_BP (in vitro); S766 VMHssPssPsSDGKQ in Oxysterol_BP (in vitro); S768 HssPssPsSDGKQKT in Oxysterol_BP (in vitro); S763 CSKVMHssPssPsSD in Oxysterol_BP (in vitro)
- CDKN1A (cyclin dependent kinase inhibitor 1A): S98 GGRRPGTsPALLQGT (in vitro); S130 sGEQAEGsPGGPGDs (in vitro)
- MYC (MYC proto-oncogene, bHLH transcription factor): T73 kkFELLPtPPLsPsR in Myc_N (in vitro); S86 sRRsGLCsPSyVAVt in Myc_N (in vitro); S77 LLPtPPLsPsRRsGL in Myc_N (in vitro)
- BID (BH3 interacting domain death agonist): T59 EGyDELQtDGNRsSH in BID (in vitro)
- BCL2 (BCL2 apoptosis regulator): T74 ARtsPLQtPAAPGAA (in vitro, mouse kinase); S87 AAAGPALsPVPPVVH (in vitro, mouse kinase); S70 RDPVARtsPLQtPAA (in vitro, mouse kinase); T56 FSSQPGHtPHPAASR (in vitro, mouse kinase)
- NFATC1 (nuclear factor of activated T cells 1): S172 YRDPsCLsPASSLSS (in vitro)
- APP (amyloid beta precursor protein): T668 VEVDAAVtPEERHLs in APP_amyloid (in vivo and in vitro)
- APLP2 (amyloid beta precursor like protein 2): T736 VEVDPMLtPEERHLN in APP_amyloid (in vitro)
